Prazosin
Mus musculus, Comparative Toxicogenomics Database, MeSH D011224

Prazosin results in decreased activity of protein:
- Adra1a (PMID 6310690)
- Nfe2l2 (PMID 30203046)

Interactions in context:
- ABCB1A protein affects the susceptibility to Prazosin (PMID 15502009)
- ABCB1A protein affects the transport of Prazosin (PMID 18322075)
- ABCB1B protein affects the susceptibility to Prazosin (PMID 15502009)
- 3-(6-isobutyl-9-methoxy-1,4-dioxo-1,2,3,4,6,7,12,12a-octahydropyrazino(1',2'-1,6)pyrido(3,4-b)indol-3-yl)propionic acid tert-butyl ester inhibits the reaction [ABCG2 protein results in increased export of Prazosin] (PMID 19056916)
- ABCG2 protein affects the transport of Prazosin (PMID 18322075)
- ABCG2 protein results in increased export of Prazosin (PMID 19056916)
- Elacridar inhibits the reaction [ABCG2 protein results in increased export of Prazosin] (PMID 19056916)
- Prazosin binds to and results in decreased activity of ADRA1A protein (PMID 12560108)
- Prazosin inhibits the reaction [3-(2-hydroxy-4-(1,1-dimethylheptyl)phenyl)-4-(3-hydroxypropyl)cyclohexanol results in increased expression of FOS protein] (PMID 12560108)
- Prazosin inhibits the reaction [Acetaminophen results in increased expression of GCLC mRNA] (PMID 18071297)
- Prazosin inhibits the reaction [Acetaminophen results in increased expression of HMOX1 mRNA] (PMID 18071297)
- Prazosin inhibits the reaction [Phenylephrine results in increased phosphorylation of MAPK1 protein] (PMID 11804996, 17306214)
- Prazosin inhibits the reaction [Phenylephrine results in increased phosphorylation of MAPK3 protein] (PMID 11804996, 17306214)
- Prazosin inhibits the reaction [Carvedilol inhibits the reaction [Lipopolysaccharides results in increased expression of NOS2 protein]] (PMID 19439816)
- Prazosin inhibits the reaction [Carvedilol inhibits the reaction [[Lipopolysaccharides results in increased expression of NOS2 protein] which results in increased abundance of Nitrites]] (PMID 19439816)
- Prazosin inhibits the reaction [Dopamine inhibits the reaction [Lipopolysaccharides results in increased expression of NOS2 protein]] (PMID 19439816)
- Prazosin inhibits the reaction [Dopamine inhibits the reaction [[Lipopolysaccharides results in increased expression of NOS2 protein] which results in increased abundance of Nitrites]] (PMID 19439816)
- Prazosin inhibits the reaction [Epinephrine inhibits the reaction [Lipopolysaccharides results in increased expression of NOS2 protein]] (PMID 19439816)
- Prazosin inhibits the reaction [Epinephrine inhibits the reaction [[Lipopolysaccharides results in increased expression of NOS2 protein] which results in increased abundance of Nitrites]] (PMID 19439816)
- Prazosin inhibits the reaction [Norepinephrine inhibits the reaction [Lipopolysaccharides results in increased expression of NOS2 protein]] (PMID 19439816)
- Prazosin inhibits the reaction [Norepinephrine inhibits the reaction [[Lipopolysaccharides results in increased expression of NOS2 protein] which results in increased abundance of Nitrites]] (PMID 19439816)
- [Propranolol co-treated with Prazosin] inhibits the reaction [Norepinephrine results in increased expression of PPARGC1A mRNA] (PMID 16513826)
- SPN protein results in decreased susceptibility to Prazosin (PMID 18711009)
- Prazosin inhibits the reaction [Phenylephrine results in increased expression of TNFSF11 mRNA] (PMID 17306214)

Effects on cell and tissue processes:
- Prazosin inhibits the reaction [Glutathione affects swimming behavior] (PMID 32707044)
